# K2P10.1
Class: voltage-gated ion channel
Family: Two-pore domain potassium channels  (K2P)
Genes: human KCNK10; mouse Kcnk10; rat Kcnk10

Ligands:
1. Endogenous: arachidonic acid (activator, non-selective; human; studied at 1-10 µM; PMID 10880510)
2. Approved drug: halothane (activator, non-selective; human; studied at 1-5 mM; PMID 10880510)
3. Approved drug: quinidine (channel blocker; rat; PMID 12122143)
4. BL-1249 (activator; pEC50 5.1; human; PMID 30089357)
5. GI‐530159 (activator; human; PMID 29150838)
6. Nb-Activator-67 (activator, activation; pEC50 7.0; human; PMID 38755204)
7. Nb-Activator-76 (activator, activation; pEC50 6.4; human; PMID 38755204)
8. ONO-2920632 (activator, activation; pEC50 6.5; human; PMID 39981749)
9. docosahexaenoic acid (activator; human; PMID 10880510)
10. linoleic acid (activator; human; PMID 10880510)
11. lysophosphatidylcholine (activator; human; PMID 10880510)
12. Nb-Inhibitor-61 (inhibitor, inhibition; pIC50 6.2; human; PMID 38755204)
13. ONO-TR-772 (inhibitor, inhibition; pIC50 6.8; human; PMID 40365404)